Plcd3 (1-phosphatidylinositol 4,5-bisphosphate phosphodiesterase delta-3, Q8K2J0), Mus musculus

Lipid metabolism enzyme curated in SwissLipids (SLP:000001068). Curated reactions: 1.

1. H2O + 1,2-diacyl-sn-glycero-3-phospho-1D-myo-inositol-4,5-bisphosphate => 1D-myo-inositol 1,4,5-trisphosphate + 1,2-diacyl-sn-glycerol + H+ (RHEA:33180)